Candidate Homo sapiens genes, from OCR of the figure and alias matching: SNHG6, ZEB1, UPF1

Caption: Schematic model of SNHG6 in CRC cells. SNHG6 promotes tumor cell roliferation, invasiveness and metastasis by activating the TGF-β/Smad pathway via binding UPF1, meanwhile SNHG6 could regulate ZEB1 inducing EMT via miR-101-3p.
Paper: LncRNA SNHG6 promotes proliferation, invasion and migration in colorectal cancer cells by activating TGF-β/Smad signaling pathway via targeting UPF1 and inducing EMT via regulation of ZEB1. Xinke Wang, et al. Int J Med Sci. 2019;16(1):51-59. PMC6332483, F6
Pathway figure: Schematic model of SNHG6 in CRC cells
